MNXR177464: fatty acyl-CoA reductase (alcohol-forming)

Reaction: 2 NADP(+) + CoA + a long-chain fatty alcohol = Fatty-Acyl-CoA + 2 NADPH
Not balanced or not checked.
Compounds:
- NADP(+) (MNXM5; chebi:58349), C21H25N7O17P3, charge -3, SMILES NC(=O)C1=CC=C[N+]([C@@H]2O[C@H](COP(=O)([O-])OP(=O)([O-])OC[C@H]3O[C@@H](N4C=NC5=C4N=CN=C5N)[C@H](OP(=O)([O-])[O-])[C@@H]3O)[C@@H](O)[C@H]2O)=C1
- CoA (MNXM727276; chebi:57287), C21H32N7O16P3S, charge -4, SMILES CC(C)(COP(=O)([O-])OP(=O)([O-])OC[C@H]1O[C@@H](N2C=NC3=C2N=CN=C3N)[C@H](O)[C@@H]1OP(=O)([O-])[O-])[C@@H](O)C(=O)NCCC(=O)NCCS
- a long-chain fatty alcohol (MNXM731259; metacycM:Long-chain-alcohols), C13H27O*, charge 0, SMILES [*]CCCCCCCCCCCCCO
- Fatty-Acyl-CoA (MNXM729262; seedM:cpd27059), C22H31N7O17P3S*, charge -4, SMILES [*]C(=O)SCCNC(=O)CCNC(=O)[C@H](O)C(C)(C)COP(=O)([O-])OP(=O)([O-])OC[C@H]1O[C@@H](N2C=NC3=C(N)N=CN=C32)[C@H](O)[C@@H]1OP(=O)([O-])[O-]
- NADPH (MNXM738702; chebi:57783), C21H26N7O17P3, charge -4, SMILES NC(=O)C1=CN([C@@H]2O[C@H](COP(=O)([O-])OP(=O)([O-])OC[C@H]3O[C@@H](N4C=NC5=C4N=CN=C5N)[C@H](OP(=O)([O-])[O-])[C@@H]3O)[C@@H](O)[C@H]2O)C=CC1
EC numbers: 1.2.1.-

The same reaction in each source database:
- ModelSEED rxn25507 (fatty acyl-CoA reductase (alcohol-forming); RXN-9344.c): 2 NADPH + 2 H+ + Fatty-Acyl-CoA = 2 NADP + CoA + Long-chain-alcohols
